ARHGAP21 (Rho GTPase activating protein 21)
Homo sapiens, PhosphoSitePlus regulatory sites

Protein type: GAP; GAP, Rac/Rho
UniProt: Q5T5U3

Modified sites with a known effect (1):
- K1443 sumoylation: ELDNVFFkKENVEQC | process: cell growth, induced | PMID 22922005
